LINC02568 (Homo sapiens): relations recorded in Comparative Toxicogenomics Database

LINC02568 is affected by 17beta-estradiol [PMID 31614463]; aflatoxin B1 [PMID 30157460].